Organism: Escherichia coli K-12 MG1655
Location: Cell inner membrane; Multi-pass membrane protein
General function: Involved in ion channel activity
Specific function: Proton-coupled chloride transporter. Functions as antiport system and exchanges two chloride ions for 1 proton. Probably acts as an electrical shunt for an outwardly-directed proton pump that is linked to amino acid decarboxylation, as part of the extreme acid resistance (XAR) response

Metabolites
Chloride; Hydrogen (gas)

Gene Ontology
Component: cell part; membrane
Function: anion channel activity; chloride channel activity; ion channel activity; ion transmembrane transporter activity; substrate-specific transmembrane transporter activity; transmembrane transporter activity; transporter activity; voltage-gated chloride channel activity
Process: anion transport; chloride transport; establishment of localization; inorganic anion transport; ion transport; transmembrane transport; transport

References
PMID 18245285

Protein: H(+)/Cl(-) exchange transporter ClcA (clcA, ECDH10B_0135, UniProt B1XD25)